Relations of Homo sapiens FABP5P2 in Comparative Toxicogenomics Database, through Pathway Commons

FABP5P2 is affected by Arsenic [PMID 32525701]; chloropicrin [PMID 26352163]; methylparaben [PMID 31745603]; zoledronic acid [PMID 24714768].